Organism: Homo sapiens

Ligands in cell-cell communication lists:
- FCGRT (IgG receptor FcRn large subunit p51): listed by Cellinker (via LIANA)

Receptor: SHISA4
Protein name: Protein shisa-4